# SCW10, Scw10p (Saccharomyces cerevisiae S288c)

Lipid-related gene in the LIPID MAPS Proteome Database (LMP007529). Gene ID 855352. UniProt Q04951.

Synonyms: -
EC Number: 3.2.1.-
Function: Glucanases possibly play a role in cell expansion during growth, in cell-cell fusion during mating, and in spore release during sporulation
Function: Glucanases possibly play a role in cell expansion during growth, in cell-cell fusion during mating, and in spore release during sporulation. {ECO:0000250}.
Ptm: Glycosylated.
Similarity: Belongs to the glycosyl hydrolase 17 family
Similarity: Belongs to the glycosyl hydrolase 17 family. {ECO:0000305}.
Subcellular Location: Secreted, cell wall .
Subcellular Location: Secreted, cell wall {ECO:0000269 PubMed:9748433}.
GO function: glucosidase activity (ISS)
GO process: carbohydrate metabolic process (IEA); cell wall organization (IEA); conjugation with cellular fusion (IGI)
GO component: extracellular region (IDA); fungal-type cell wall (IDA)
Domains: Glycoside hydrolase superfamily; Glycoside hydrolase, catalytic domain; Glycoside hydrolase, family 17